A drug

Properties:
* Component: Bitumen, Yellow beewax, Lard, Sesame oil

Efficacy:
* Anti-inflammatory, Pus discharge

This drug is Satotsuko.
KEGG drug D09106

Classification:
* Risk category of Japanese OTC drugs > Second-class OTC drugs > TCM formulas > Satotsuko
* Traditional Chinese Medicine in Japan > Formulas > Other formulas > Formulas for external use

Cross-references:
* PubChem: 96025786
